TCP1 (SGD:S000002620)
GO-CAM causal activity model. Organism: Saccharomyces cerevisiae S288C.

Annotated activities:
- TCP1 acts in protein folding [PMID 16762366]
Other statements:
- TCP1 (contributes to ATP-dependent protein folding chaperone (part of protein folding; input ACT1)) [PMID 16762366]
- TCP1 (located in plasma membrane) [PMID 16622836]
- TCP1 (part of chaperonin-containing T-complex) [PMID 15704212]
- TCP1 (part of chaperonin-containing T-complex) [PMID 16762366]